A biochemical reaction

Equation
Vanillate + Tetrahydrofolate <=> 3,4-Dihydroxybenzoate + 5-Methyltetrahydrofolate

Compounds
- Tetrahydrofolate (C00101, C19H23N7O6)
- 3,4-Dihydroxybenzoate (C00230, C7H6O4)
- 5-Methyltetrahydrofolate (C00440, C20H25N7O6)
- Vanillate (C06672, C8H8O4)

Substrate-product pairs
- Tetrahydrofolate / 5-Methyltetrahydrofolate (RC00113)
- 3,4-Dihydroxybenzoate / Vanillate (RC00392)

Pathways
- Aminobenzoate degradation (map00627)
- Microbial metabolism in diverse environments (map01120)

Name of this reaction: vanillate:tetrahydrofolate O-methyltransferase
KEGG reaction R10136

Enzymes
- vanillate/3-O-methylgallate O-demethylase (EC 2.1.1.341)

Orthologs
- vanillate/3-O-methylgallate O-demethylase (ligM, K15066)

Cross-references
- RHEA: 52279
